MNXR151868: Sedoheptulose 7-phosphate isomerase

Reaction: 2 H(+) (MNXM1) + D-sedoheptulose 7-phosphate (MNXM733314) = D-glycero-D-manno-heptose 7-phosphate (MNXM739658)
Mass and charge balanced.
Compounds:
- H(+) (MNXM1; mnx:PROTON), H, charge 1, SMILES [H+]
- D-sedoheptulose 7-phosphate (MNXM733314; chebi:57483), C7H13O10P, charge -2, SMILES O=C(CO)[C@@H](O)[C@H](O)[C@H](O)[C@H](O)COP(=O)([O-])[O-]
- D-glycero-D-manno-heptose 7-phosphate (MNXM739658; chebi:28723), C7H15O10P, charge 0, SMILES O=P(O)(O)OC[C@@H](O)[C@H]1OC(O)[C@@H](O)[C@@H](O)[C@@H]1O
EC numbers: 5.3.1.28 (D-sedoheptulose-7-phosphate isomerase)

The same reaction in each source database:
- BiGG S7PI (Sedoheptulose 7-phosphate isomerase): D-Glycero-D-manno-heptose 7-phosphate = Sedoheptulose 7-phosphate
- KEGG R09768 (D-glycero-D-manno-heptose 7-phosphate aldose-ketose-isomerase): Sedoheptulose 7-phosphate <=> D-glycero-D-manno-Heptose 7-phosphate
- MetaCyc RXN0-4301: D-sedoheptulose 7-phosphate => D-glycero-D-manno-heptose 7-phosphate
- ModelSEED rxn26079 (D-sedoheptulose 7-phosphate isomerase; D-glycero-D-manno-heptose 7-phosphate aldose-ketose-isomerase; RXN0-4301.c; gmhA (gene name); lpcA (gene name); phosphoheptose isomerase; sedoheptulose-7-phosphate isomerase): Sedoheptulose7-phosphate = D-ALPHABETA-D-HEPTOSE-7-PHOSPHATE
- ModelSEED rxn39958 (D-glycero-D-manno-heptose 7-phosphate aldose-ketose-isomerase): Sedoheptulose7-phosphate = D-glycero-D-manno-Heptose 7-phosphate
- VMH S7PIr: Sedoheptulose 7-phosphate => D-Glycero-D-manno-heptose 7-phosphate
